Caption: Molecular targets of flavonoids. Flavonoids target PI3K and the MAPK signaling pathway, inducing survival and proliferation of tumor cells. Additionally, flavonoids can also affect p53 and influence cell cycle progression by regulation of cyclin dependent kinases (CDKs) and by apoptosis.
Paper: Drug Delivery Systems and Flavonoids: Current Knowledge in Melanoma Treatment and Future Perspectives. Catarina Cunha, et al. Micromachines (Basel). 2022 Nov;13(11):1838. PMC9693869, F1
Pathway figure: Drug Delivery Systems and Flavonoids: Current Knowledge in Melanoma Treatment and Future Perspectives
